Pathway: S-adenosylmethioninamine biosynthesis
Organism: Escherichia coli (strain K12 / MC4100 / BW2952)

Class: Amine and polyamine biosynthesis

Sub-pathway: S-adenosylmethioninamine from S-adenosyl-L-methionine
Step 1 of 1: S-adenosylmethionine decarboxylase proenzyme, gene speD (BWG_0113), UniProt C4ZRL3, EC 4.1.1.50
  S-adenosyl-L-methionine + H(+) = S-adenosyl 3-(methylsulfanyl)propylamine + CO2 [RHEA:15981]
  Cofactors: pyruvate
  Function: Catalyzes the decarboxylation of S-adenosylmethionine to S-adenosylmethioninamine (dcAdoMet), the propylamine donor required for the synthesis of the polyamines spermine and spermidine from the diamine putrescine.
  Evidence for the pathway: by sequence model
